MNXR154328: Acyl-CoA dehydrogenase (10:2(4Z,7Z))

Reaction: (2E,4Z,7Z)-decatrienoyl-CoA + FADH2 = (4Z,7Z)-decadienoyl-CoA + FAD
Not balanced or not checked.
Compounds:
- (2E,4Z,7Z)-decatrienoyl-CoA (MNXM1092791; biggM:dc247coa)
- FADH2 (MNXM1105762; chebi:58307), C27H33N9O15P2, charge -2, SMILES CC1=CC2=C(C=C1C)N(C[C@H](O)[C@H](O)[C@H](O)COP(=O)([O-])OP(=O)([O-])OC[C@H]1O[C@@H](N3C=NC4=C3N=CN=C4N)[C@H](O)[C@@H]1O)C1=C(N2)C(=O)NC(=O)N1
- (4Z,7Z)-decadienoyl-CoA (MNXM1092799; biggM:dc47coa)
- FAD (MNXM1364149; chebi:57692), C27H33N9O15P2, charge 0, SMILES CC1=CC2=C(C=C1C)N(C[C@H](O)[C@H](O)[C@H](O)COP(=O)(O)OP(=O)(O)OC[C@H]1O[C@@H](N3C=NC4=C3N=CN=C4N)[C@H](O)[C@@H]1O)C1=NC(=O)NC(=O)C1=N2

The same reaction in each source database:
- BiGG ACOADH102_4Z7Z_m (Acyl-CoA dehydrogenase (10:2(4Z,7Z))): Flavin adenine dinucleotide reduced + (2E,4Z,7Z)-decatrienoyl-CoA = Flavin adenine dinucleotide oxidized + (4Z,7Z)-decadienoyl-CoA
- BiGG ACOAOX102_4Z7Z_x (Acyl-CoA oxidase (10:2(4Z,7Z))): Flavin adenine dinucleotide reduced + (2E,4Z,7Z)-decatrienoyl-CoA = Flavin adenine dinucleotide oxidized + (4Z,7Z)-decadienoyl-CoA
